Pathway: L-histidine biosynthesis
Organism: Maridesulfovibrio salexigens (strain ATCC 14822 / DSM 2638 / NCIMB 8403 / VKM B-1763) (Desulfovibrio salexigens)

Class: Amino-acid biosynthesis

Sub-pathway: L-histidine from 5-phospho-alpha-D-ribose 1-diphosphate
Step 4 of 9: 1-(5-phosphoribosyl)-5-[(5-phosphoribosylamino)methylideneamino] imidazole-4-carboxamide isomerase, gene hisA (Desal_1557), UniProt C6BSE3, EC 5.3.1.16
  1-(5-phospho-beta-D-ribosyl)-5-[(5-phospho-beta-D-ribosylamino)methylideneamino]imidazole-4-carboxamide = 5-[(5-phospho-1-deoxy-D-ribulos-1-ylimino)methylamino]-1-(5-phospho-beta-D-ribosyl)imidazole-4-carboxamide [RHEA:15469]
  Location: Cytoplasm
  Evidence for the pathway: by sequence model
Step 5 of 9: Imidazole glycerol phosphate synthase subunit HisH, gene hisH (Desal_1310), UniProt C6C1X6, EC 4.3.2.10, 3.5.1.2
  5-[(5-phospho-1-deoxy-D-ribulos-1-ylimino)methylamino]-1-(5-phospho-beta-D-ribosyl)imidazole-4-carboxamide + L-glutamine = D-erythro-1-(imidazol-4-yl)glycerol 3-phosphate + 5-amino-1-(5-phospho-beta-D-ribosyl)imidazole-4-carboxamide + L-glutamate + H(+) [RHEA:24793]
  L-glutamine + H2O = L-glutamate + NH4(+) [RHEA:15889]
  Location: Cytoplasm
  Evidence for the pathway: by sequence model
Step 6 of 9: Imidazoleglycerol-phosphate dehydratase, gene hisB (Desal_1555), UniProt C6BSE1, EC 4.2.1.19
  D-erythro-1-(imidazol-4-yl)glycerol 3-phosphate = 3-(imidazol-4-yl)-2-oxopropyl phosphate + H2O [RHEA:11040]
  Location: Cytoplasm
  Evidence for the pathway: by sequence model
